Events in order:
1. Molecular initiating event: Binding to ACE2 [molecular level]
2. Key event: Neuroinflammation [tissue level]
3. Key event: N/A, Neurodegeneration [tissue level]
4. Adverse outcome: Encephalitis [organ level]

Causal links:
- Binding to ACE2 leads to Neuroinflammation (adjacent, evidence high, quantitative understanding low)
- Neuroinflammation leads to N/A, Neurodegeneration (adjacent, evidence high)
- Neuroinflammation leads to Encephalitis (adjacent, evidence high, quantitative understanding low)
- N/A, Neurodegeneration leads to Encephalitis (adjacent, evidence low, quantitative understanding low)

Prototypical stressors: Sars-CoV-2; Virus; bacteria

Taxa (evidence): human (high)
Life stages: Adults (high)
Sex: Mixed (high)

Name: Binding of Sars-CoV-2 spike protein to ACE 2 receptors expressed on brain cells (neuronal and non-neuronal) leads to neuroinflammation resulting in encephalitis
Adverse outcome pathway 374, AOP-Wiki. Short name: Sars-CoV-2 causes encephalitis
OECD status: Under Development

Abstract:
Although the severe acute respiratory syndrome COVID-19 caused by the virus SARS-CoV-2 mainly manifests as an effect of acute respiratory infection (Radnis et al. 2020), recent evidence also suggests that approximately 36% of affected patients exhibit neurological sequelae (Mao et al., 2020).
Many studies have shown that SARS-CoV-2 coronavirus is neuroinvasive, neurotropic, and neurovirulent in humans. The presence of SARS-CoV-2 has been identified in the central nervous system (CNS) and cerebrospinal fluid (CSF) of patients with acute neurologic symptoms, including encephalitis (Wu et al., 2020). Post-mortem examination of SARS-CoV-2-infected patients revealed the presence of SARS-CoV-2 viral particles in endothelial cells and pericytes of brain capillaries and neurons (Paniz-Mondolfi et al., 2020; Nath, 2020; Chigr et al. 2020) as well as in glial cells (microglia and astrocytes) (Vargas et al. 2020; Nakagaki et al., 2005; Lannes et al., 2017).
There are several routes of Sars-CoV-2 entry into the CNS. The presence of viral-like particles of SARS-CoV-2 in endothelial cells and pericytes of brain capillaries, as well as astrocytic processes, strongly supports a hematogenous endothelial neuroinvasion-based hypothesis (Paniz-Mondolfi et al., 2020). Indeed, SARS-CoV-2 induced over-activation of systemic immune cells and the release of pro-inflammatory chemokines and cytokines, provokes a cytokine storm possibly leading to the to disruption of the tight junctions and increased permeability of the blood brain barrier (BBB) (Savarin and Bergmann 2018).
In parallel, SARS-CoV-2 could also infect the endothelial cells of the blood-cerebrospinal fluid barrier, and then spread into the CNS. Olfactory pathway (through nasal epithelium), vagus and trigeminal nerves, as well as the enteric nervous system are other possible routes of probable Sars-CoV-2 entry into the CNS.
Binding of S protein to ACE2 receptors on microglia triggers their activation, which results in the release of proinflamatory cytokines/chemokines, nitric oxide, prostaglandin E2, and reactive oxygen and nitrogen species. As a consequence, activation of astrocytes occurs, which ultimately may lead to neuronal cell death (Ransohoff and Perry, 2009; Chatterjee et al., 2013; Wheeler et al., 2018). This proinflamatory factors can trigger neuronal cell death by well-known mechanisms contributing, together with brain neuroinflammation, to encephalitis.
Encephalitis has been documented in clinical observations in COVID-19 patients, characterized by acute onset and common symptoms include headache, fever, vomiting, convulsions, and consciousness disorders (Wu Y et al., 2020). In the ongoing pneumonia epidemic, the presence of Sars-CoV-2 in the CSF of patients with COVID-19 was confirmed by genome sequencing, thereby clinically verifying viral encephalitis (Xiang et al., 2020), providing a solid basis for Sars-CoV-2 as a cause of this disease.
The present AOP describes current mechanistic understanding of causative links between binding of Spike protein to ACE2 receptors on brain cells, which leads to glia activation, neuronal inflammation and cell death, resulting in encephalitis (adverse outcome), which manifests through a variety of symptoms including headache, high fever, vomiting, convulsions, and consciousness disorders, as observed in several clinical studies in COVID-19 patients.

Background:
Two KEs of this AOP (i.e., neuroinflammation and neurodegeneration) have been described in other AOPs (i.e., neuroinflammation (in AOP 12, AOP 48, AOP 3, and AOP 17); neurodegeneration (in AOP 12, AOP 48, AOP 281); however, quantitative information of KERs is limited or non-existing.

Evidence for chemical initiation (Binding to ACE2):
Receptor recognition is an essential determinant of molecular level in this AOP. ACE2 was reported as an entry receptor for SARS-CoV-2. The viral entry process is mediated by the envelope-embedded surface-located spike (S) glycoprotein. Jun Lan and Walls, A.C et al (Nature 581, 215–220; Cell 180, 281–292) demonstrated a critical initial step of infection at the molecular level from the interaction of ACE2 and S protein. ACE2 has shown that receptor binding affinity to S protein is nM range. To elucidate the interaction between the SARS-CoV-2 RBD and ACE2 at a higher resolution, they also determined the structure of the SARS-CoV-2 RBD–ACE2 complex using X-ray crystallography. The expression and distribution of the ACE2 in human body may indicate the potential infection of SARS-CoV-2. Through the developed single-cell RNA sequencing (scRNA-Seq) technique and single-cell transcriptomes based on the public database, researchers analyzed the ACE2 RNA expression profile at single-cell resolution. High ACE2 expression was identified in type II alveolar cells (Zou, X. et al. Front. Med.2020)
SARS-CoV-2 belongs to the Coronaviridae family, which includes evolutionary related enveloped (+) strand RNA viruses of vertebrates, such as seasonal common coronaviruses, SARS-CoV and CoV-NL63, SARS-CoV (Kim Young Jun et al)
Human viruses strains | Genus | Major cell receptor | First report | Animal reservoir | Intermediate host | Pathology | Diagnostic test | Evidence
HCoV-NL63 | Alphacoronavirus | ACE2 | 2004 | Bat | Unknown | Mild respiratory tract illness | RT-PCR, IF, ELISA, WB | Strong
SARS-CoV | Betacoronavirus | ACE2 | 2003 | Bat | Pangolin | Severe acute respiratory syndrome | RT-PCR, IF, ELISA, WB | Strong
SARS-CoV-2 | Betacoronavirus | ACE2 | 2020 | Bat | Pangolin | Severe acute respiratory syndrome | RT-PCR, IF, ELISA, WB | Strong

Essentiality of the key events:
Essentiality for MIE:
SARS-CoV-2 was able to infect and kill neural cells, including cortical neurons. This phenotype was accompanied by impaired synaptogenesis. Sofosbuvir, an FDA-approved antiviral drug, was able to rescue these alterations (Mesci et al, 2020). It is speculated that the viral mediated production of autoantibodies against glial cells might be responsible for neural injury (Zanin et al., 2020). Neural infection can be prevented by using either anti-ACE2 antibodies or anti-spike antibodies from the cerebrospinal fluid (CSF) of COVID-19 patients (Mesci et al., 2020). Organoids incubated with either anti-ACE2 antibodies or anti-spike antibodies from the CSF of COVID-19 patients saw a significant decrease in SARS-CoV-2 infection. Likewise, transgenic mice overexpressing human ACE2 were used to demonstrate viral replication in the brain and the lethal consequences of SARS-CoV-2 CNS infection. SARS-CoV-2 infected mice overexpressing human ACE2 showed increase viral titers in the brain and death associated to neuroinvasion (Song et al., 2020).

References:
AOP 12 Chronic binding of antagonist to N-methyl-D-aspartate receptors (NMDARs) during brain development leads to neurodegeneration with impairment in learning and memory in aging. Available at https://aopwiki.org/aops/12
AOP 17 Binding of electrophilic chemicals to SH(thiol)-group of proteins and /or to seleno-proteins involved in protection against oxidative stress during brain development leads to impairment of learning and memory. Available at https://aopwiki.org/aops/17
AOP 281 Acetylcholinesterase Inhibition Leading to Neurodegeneration. Available at https://aopwiki.org/aops/281
AOP 3 Inhibition of the mitochondrial complex I of nigro-striatal neurons leads to parkinsonian motor deficits. Available at https://aopwiki.org/aops/3
AOP 48 Binding of agonists to ionotropic glutamate receptors in adult brain causes excitotoxicity that mediates neuronal cell death, contributing to learning and memory impairment. Available at https://aopwiki.org/aops/48
Chatterjee D, et al. Microglia play a major role in direct viral-induced demyelination. Clin Dev Immunol. 2013; 2013():510396.
Chigr F., et al. Comment on “The neuroinvasive potential of SARS-CoV2 may play a role in the respiratory failure of COVID-19 patients”. J Med Virol. 2020 Jul;92(7):703-704.
Lannes N., Neuhaus V., Scolari B., Kharoubi-Hess S., Walch M., Summerfield A., Filgueira L. Interactions of human microglia cells with Japanese encephalitis virus. Virol. J. 2017;14(1):8.
Mao et al. Neurologic manifestations of hospitalized patients with coronavirus disease 2019 in Wuhan, China. JAMA Neurology (2020) 77(6): 683–690.
Mesci P et al. Sofosbuvir protects human brain organoids against SARS-CoV-2. bioRxiv. 2020. Available at: doi: https://doi.org/10.1101/2020.05.30.125856
Nakagaki K., Nakagaki K., Taguchi F. Receptor-independent spread of a highly neurotropic murine coronavirus JHMV strain from initially infected microglial cells in mixed neural cultures. J. Virol. 2005;79(10):6102–6110.
Nath A, Smith B. Neurological issues during COVID-19: An overview. Neurosci Lett. 2021 Jan 18;742:135533.
Paniz-Mondolfi et al. Central nervous system involvement by severe acute respiratory syndrome coronavirus-2 (SARS-CoV-2). Med Virol. 2020 Jul;92(7):699-702.
Radnis C, et al. Radiographic and clinical neurologic manifestations of COVID-19 related hypoxemia. J Neurol Sci. 2020 Nov 15;418:117119. Gallagher et al., 2006;
Ransohoff RM, Perry VH. Microglial physiology: unique stimuli, specialized responses. Annu Rev Immunol. 2009; 27():119-45.
Savarin C, Bergmann CC. Fine Tuning the Cytokine Storm by IFN and IL-10 Following Neurotropic Coronavirus Encephalomyelitis. Front Immunol. 2018 Dec 20;9:3022.
Song et al. Neuroinvasive potential of SARS-CoV-2 revealed in a human brain organoid model. bioRxiv. 2020. Available at: https://www.biorxiv.org/content/10.1101/2020.06.25.169946v1
Vargas G. et al. Severe acute respiratory syndrome coronavirus 2 (SARS-CoV-2) and glial cells: Insights and perspectives. Brain Behav Immun Health. 2020 Aug; 7: 100127.
Wheeler DL, et al. Microglia are required for protection against lethal coronavirus encephalitis in mice. J Clin Invest. 2018 Mar 1; 128(3):931-943.
Wu Y, et al. Nervous system involvement after infection with COVID-19 and other coronaviruses. Brain Behav Immun. 2020 Jul;87:18-22.
Xiang YT, et al. The COVID-19 outbreak and psychiatric hospitals in China: managing challenges through mental health service reform. Int J Biol Sci. 2020 Mar 15;16(10):1741-1744.
Zanin L, et al. SARS-CoV-2 can induce brain and spine demyelinating lesions. Acta Neurochir (Wien). 2020 Jul;162(7):1491-1494.